BOD1 and BOD1L1 in cells
A busy BOD1-y: the diverse functions of an intracellular signaling regulatory protein family. Thomas J. Kucharski, et al. Biochem Soc Trans. 2025 Dec;53(6). PMC12794331, F2

(A) Cartoon diagram of how BOD1 inhibits the PP2A-B56 protein phosphatase at kinetochores during mitosis. Phosphorylated BOD1 binds to the protein HEC1 at the outer kinetochore. BOD1 simultaneously binds to and inhibits the PP2A-B56 phosphatase to increase phosphorylation levels of important kinetochore substrates such as CENP-U. Increased levels of phosphorylated CENP-U allow PLK1 to bind to the kinetochore and phosphorylate additional kinetochore substrates in a positive feedback loop. Created with Biorender.com. (B) Cartoon diagram depicting the nature of the nuclear BOD1L1/SETD1A complex and the cytoplasmic BOD1/SETD1B complex. The N-terminus of BOD1L1 binds DNA together with SETD1A. Also present in the BOD1L1/SETD1A complex are transcriptional regulator proteins such as E2F4/6. The BOD1L1/SETD1A complex is thus essential for proper gene transcription dynamics. In contrast, the BOD1/SETD1 complex regulates lipid metabolism in a SET domain and methylation-independent manner by correctly setting levels of genes involved in lipid metabolism. How the cytoplasmic BOD1/SETD1 complex regulates gene expression remains to be determined. (C) Cartoon diagram showing how BOD1L1 regulates methylation at sites of DNA repair. BOD1L1 binds simultaneously to the scaffold protein RIF1 and the SETD1A lysine methyltransferase, which methylates histone H3 on lysine 4. This methylated mark is bound by the HEAT repeats of RIF1, which together with its binding partners 53BP1 and the Shieldin complex, block resection of broken DNA by enzymes that promote DNA repair by homologous recombination. Thus, DNA repair proceeds via the non-homologous end-joining (NHEJ) pathway. Created with Biorender.com. (D) Cartoon diagram of how BOD1L1 binds to an unknown receptor at the kinetochore and/or on the mitotic spindle, where it binds to and inhibits the PP2A-B56 protein phosphatase using its twin basic amino acid motifs, which bind the acidic patch present on B56 adaptor proteins. Occupation of the B56 acidic patch by BOD1L1 prevents the PP2A-B56 phosphatase from binding to targets and dephosphorylating them. Therefore, BOD1L1 raises phosphorylation levels at the kinetochore on proteins such as HEC1 and KNL1. Increased phosphorylation of outer kinetochore substrates reduces binding affinity for microtubules, resulting in increased correction of errors in attachment between microtubules and kinetochores, finally resulting in increased fidelity of chromosome segregation. Created with Biorender.com

Automatic matches of the figure's words to Homo sapiens gene names (unchecked): CXXC1, ASH2L, SETD1A, WDR82, BOD1L1, E2F4, PLK1, BOD1, SETD1B, RIF1, CENPU
